Ligand: [Ala11,22,28]VIP
Type: peptide

Targets:
- PAC1 receptor [ADCYAP1R1] (agonist; pEC50 5.8; human; PMID 16930633)
- PAC1 receptor [ADCYAP1R1] (agonist; pEC50 5.0; human; PMID 16930633)
- VPAC1 receptor [VIPR1] (agonist, selective; pEC50 10.2; human; PMID 16930633)
- VPAC1 receptor [VIPR1] (agonist, selective; pEC50 9.4; human; PMID 10801840)
- VPAC1 receptor [VIPR1] (agonist, selective; pEC50 7.6; human; PMID 16930633)
- VPAC1 receptor [VIPR1] (agonist, selective; pKi 8.1; human; PMID 10801840)
- VPAC2 receptor [VIPR2] (agonist; pEC50 5.0; human; PMID 16930633)
- VPAC2 receptor [VIPR2] (agonist; pKi 5.6; human; PMID 10801840)
- VPAC2 receptor [VIPR2] (agonist; pEC50 5.9; human; PMID 10801840)